Reaction: D-glucose (MNXM1364061) + (Z,3S)-2-(3-hydroxybutenyl)-thiohydroximate-O-sulfate (MNXM1368612) + H(+) (MNXM1) = (2R)-2-Hydroxybut-3-enylglucosinolate (MNXM737617) + H2O (WATER)
Mass and charge balanced.
Compounds:
- D-glucose (MNXM1364061; chebi:4167), C6H12O6, charge 0, SMILES OC[C@H]1OC(O)[C@H](O)[C@@H](O)[C@@H]1O
- (Z,3S)-2-(3-hydroxybutenyl)-thiohydroximate-O-sulfate (MNXM1368612; metacycM:CPD-19499), C5H8NO5S2, charge -1, SMILES C=C[C@@H](O)C/C(S)=N/OS(=O)(=O)[O-]
- H(+) (MNXM1; mnx:PROTON), H, charge 1, SMILES [H+]
- (2R)-2-Hydroxybut-3-enylglucosinolate (MNXM737617; chebi:190717), C11H19NO10S2, charge 0, SMILES C=C[C@@H](O)C/C(=N/OS(=O)(=O)O)S[C@@H]1O[C@H](CO)[C@@H](O)[C@H](O)[C@H]1O
- H2O (WATER; mnx:WATER), H2O, charge 0, SMILES [H]O[H]

The same reaction in each source database:
- MetaCyc: epi-progoitrin + H2O => (Z,3S)-2-(3-hydroxybutenyl)-thiohydroximate-O-sulfate + D-glucopyranose

Names: thioglucosidase
EC numbers: 3.2.1.147 (thioglucosidase)
Source identifiers: MetaCyc RXN-18219
MetaNetX MNXR197037
